HIPK3 (Homo sapiens): relations recorded in PhosphoSitePlus

HIPK3 controls phosphorylation of DAXX [PMID 12968034, 15128734, 16964243, 18220336, 18669648, 19276368 and 13 more].